A mathematical model

Compartments: bioreactor (size 1)

Species
- H+: symbol h_e; initial 1
- Succinate: symbol succ_e; initial 1
- Acetate: symbol ac_e; initial 1
- D-Glucose: symbol glc__D_e; initial 1
- L-Glutamate: symbol glu__L_e; initial 1
- O2: symbol o2_e; initial 1
- Acetaldehyde: symbol acald_e; initial 1
- L-Malate: symbol mal__L_e; initial 1
- Formate: symbol for_e; initial 1
- L-Glutamine: symbol gln__L_e; initial 1
- Phosphate: symbol pi_e; initial 1
- D-Lactate: symbol lac__D_e; initial 1
- Fumarate: symbol fum_e; initial 1
- D-Fructose: symbol fru_e; initial 1
- Pyruvate: symbol pyr_e; initial 1
- CO2: symbol co2_e; initial 1
- Ammonium: symbol nh4_e; initial 1
- H2O: symbol h2o_e; initial 1
- Ethanol: symbol etoh_e; initial 1
- 2-Oxoglutarate: symbol akg_e; initial 1
- biomass: symbol X; initial 0.001

Rules and equations
- ub_EX_h_e = ub_EX_h_e_fba
- lb_EX_h_e = max(lb_EX_h_e_fba, (-bioreactor) * h_e / dt)
- ub_EX_succ_e = ub_EX_succ_e_fba
- lb_EX_succ_e = max(lb_EX_succ_e_fba, (-bioreactor) * succ_e / dt)
- ub_EX_ac_e = ub_EX_ac_e_fba
- lb_EX_ac_e = max(lb_EX_ac_e_fba, (-bioreactor) * ac_e / dt)
- ub_EX_glc__D_e = ub_EX_glc__D_e_fba
- lb_EX_glc__D_e = max(lb_EX_glc__D_e_fba, (-bioreactor) * glc__D_e / dt)
- ub_EX_glu__L_e = ub_EX_glu__L_e_fba
- lb_EX_glu__L_e = max(lb_EX_glu__L_e_fba, (-bioreactor) * glu__L_e / dt)
- ub_EX_X = ub_EX_X_fba
- lb_EX_X = max(lb_EX_X_fba, (-X) / dt)
- ub_EX_o2_e = ub_EX_o2_e_fba
- lb_EX_o2_e = max(lb_EX_o2_e_fba, (-bioreactor) * o2_e / dt)
- ub_EX_acald_e = ub_EX_acald_e_fba
- lb_EX_acald_e = max(lb_EX_acald_e_fba, (-bioreactor) * acald_e / dt)
- ub_EX_mal__L_e = ub_EX_mal__L_e_fba
- lb_EX_mal__L_e = max(lb_EX_mal__L_e_fba, (-bioreactor) * mal__L_e / dt)
- ub_EX_for_e = ub_EX_for_e_fba
- lb_EX_for_e = max(lb_EX_for_e_fba, (-bioreactor) * for_e / dt)
- ub_EX_gln__L_e = ub_EX_gln__L_e_fba
- lb_EX_gln__L_e = max(lb_EX_gln__L_e_fba, (-bioreactor) * gln__L_e / dt)
- ub_EX_pi_e = ub_EX_pi_e_fba
- lb_EX_pi_e = max(lb_EX_pi_e_fba, (-bioreactor) * pi_e / dt)
- ub_EX_lac__D_e = ub_EX_lac__D_e_fba
- lb_EX_lac__D_e = max(lb_EX_lac__D_e_fba, (-bioreactor) * lac__D_e / dt)
- ub_EX_fum_e = ub_EX_fum_e_fba
- lb_EX_fum_e = max(lb_EX_fum_e_fba, (-bioreactor) * fum_e / dt)
- ub_EX_fru_e = ub_EX_fru_e_fba
- lb_EX_fru_e = max(lb_EX_fru_e_fba, (-bioreactor) * fru_e / dt)
- ub_EX_pyr_e = ub_EX_pyr_e_fba
- lb_EX_pyr_e = max(lb_EX_pyr_e_fba, (-bioreactor) * pyr_e / dt)
- ub_EX_co2_e = ub_EX_co2_e_fba
- lb_EX_co2_e = max(lb_EX_co2_e_fba, (-bioreactor) * co2_e / dt)
- ub_EX_nh4_e = ub_EX_nh4_e_fba
- lb_EX_nh4_e = max(lb_EX_nh4_e_fba, (-bioreactor) * nh4_e / dt)
- ub_EX_h2o_e = ub_EX_h2o_e_fba
- lb_EX_h2o_e = max(lb_EX_h2o_e_fba, (-bioreactor) * h2o_e / dt)
- ub_EX_etoh_e = ub_EX_etoh_e_fba
- lb_EX_etoh_e = max(lb_EX_etoh_e_fba, (-bioreactor) * etoh_e / dt)
- ub_EX_akg_e = ub_EX_akg_e_fba
- lb_EX_akg_e = max(lb_EX_akg_e_fba, (-bioreactor) * akg_e / dt)

Functions
- max(x, y) = {x if x > y; otherwise y}
- min(x, y) = {x if x < y; otherwise y}

Parameters
dt = 0.1 3600*second; cf_X (biomass conversion factor) = 1 gram 10^-3 mole^-1; ub_EX_h_e_fba = 1000 10^-3 mole 3600*second^-1; lb_EX_h_e_fba = -1000 10^-3 mole 3600*second^-1; ub_EX_succ_e_fba = 1000 10^-3 mole 3600*second^-1; lb_EX_succ_e_fba = 0 10^-3 mole 3600*second^-1; ub_EX_ac_e_fba = 1000 10^-3 mole 3600*second^-1; lb_EX_ac_e_fba = 0 10^-3 mole 3600*second^-1; ub_EX_glc__D_e_fba = 1000 10^-3 mole 3600*second^-1; lb_EX_glc__D_e_fba = -10 10^-3 mole 3600*second^-1; ub_EX_glu__L_e_fba = 1000 10^-3 mole 3600*second^-1; lb_EX_glu__L_e_fba = 0 10^-3 mole 3600*second^-1
ub_EX_X_fba = 1000 10^-3 mole 3600*second^-1; lb_EX_X_fba = 0 10^-3 mole 3600*second^-1; ub_EX_o2_e_fba = 1000 10^-3 mole 3600*second^-1; lb_EX_o2_e_fba = -1000 10^-3 mole 3600*second^-1; ub_EX_acald_e_fba = 1000 10^-3 mole 3600*second^-1; lb_EX_acald_e_fba = 0 10^-3 mole 3600*second^-1; ub_EX_mal__L_e_fba = 1000 10^-3 mole 3600*second^-1; lb_EX_mal__L_e_fba = 0 10^-3 mole 3600*second^-1; ub_EX_for_e_fba = 1000 10^-3 mole 3600*second^-1; lb_EX_for_e_fba = 0 10^-3 mole 3600*second^-1; ub_EX_gln__L_e_fba = 1000 10^-3 mole 3600*second^-1; lb_EX_gln__L_e_fba = 0 10^-3 mole 3600*second^-1
ub_EX_pi_e_fba = 1000 10^-3 mole 3600*second^-1; lb_EX_pi_e_fba = -1000 10^-3 mole 3600*second^-1; ub_EX_lac__D_e_fba = 1000 10^-3 mole 3600*second^-1; lb_EX_lac__D_e_fba = 0 10^-3 mole 3600*second^-1; ub_EX_fum_e_fba = 1000 10^-3 mole 3600*second^-1; lb_EX_fum_e_fba = 0 10^-3 mole 3600*second^-1; ub_EX_fru_e_fba = 1000 10^-3 mole 3600*second^-1; lb_EX_fru_e_fba = 0 10^-3 mole 3600*second^-1; ub_EX_pyr_e_fba = 1000 10^-3 mole 3600*second^-1; lb_EX_pyr_e_fba = 0 10^-3 mole 3600*second^-1; ub_EX_co2_e_fba = 1000 10^-3 mole 3600*second^-1; lb_EX_co2_e_fba = -1000 10^-3 mole 3600*second^-1
ub_EX_nh4_e_fba = 1000 10^-3 mole 3600*second^-1; lb_EX_nh4_e_fba = -1000 10^-3 mole 3600*second^-1; ub_EX_h2o_e_fba = 1000 10^-3 mole 3600*second^-1; lb_EX_h2o_e_fba = -1000 10^-3 mole 3600*second^-1; ub_EX_etoh_e_fba = 1000 10^-3 mole 3600*second^-1; lb_EX_etoh_e_fba = 0 10^-3 mole 3600*second^-1; ub_EX_akg_e_fba = 1000 10^-3 mole 3600*second^-1; lb_EX_akg_e_fba = 0 10^-3 mole 3600*second^-1

This is ecoli (BOUNDS) (SBML model, repository matthiaskoenig/sbmlutils).



E.coli core DFBA model
Model version: 10
BOUNDS submodel
Submodel for dynamically calculating the flux bounds. The dynamically changing flux bounds are the input to the FBA model.
Description
This is a metabolism model of Escherichia coli str. K-12 substr. MG1655 in SBML format.
The content of this model has been carefully created in a manual research effort. This file has been exported from the software COBRApy and further processed with the JSBML-based ModelPolisher application.
Copyright © 2016 The Regents of the University of California.
Redistribution and use of any part of this model from BiGG Models knowledge-base, with or without modification, are permitted provided that the following conditions are met:
Redistributions of this SBML file must retain the above copyright notice, this list of conditions and the following disclaimer.
Redistributions in a different form must reproduce the above copyright notice, this list of conditions and the following disclaimer in the documentation and/or other materials provided with the distribution.
For specific licensing terms about this particular model and regulations of commercial use, see this model in BiGG Models knowledge-base.
References When using content from BiGG Models knowledge-base in your research works, please cite
King ZA, Lu JS, Dräger A, Miller PC, Federowicz S, Lerman JA, Ebrahim A, Palsson BO, and Lewis NE. (2015). BiGG Models: A platform for integrating, standardizing, and sharing genome-scale models. Nucl Acids Res. doi:10.1093/nar/gkv1049